SynGO synapse annotation of Amph
GO-CAM causal activity model. Organism: Rattus norvegicus.
Rationale: Amphiphysin immunoreactivity is distributed throughout the presynaptic bouton mainly associated with synaptic vesicles.. Experimental description: "Immunocytochemical localization of amphiphysin at the light microscopic level ... rat cerebellum (sagittal) (e) ...". Legend to Fig. 5, p. 2524
Gene products: Amph

Annotated activities:
1. activity of Amph [electron microscopy, immunodetection assay: PMID 1628617]
   occurs in: extrinsic component of synaptic vesicle membrane (part of cerebellum) [PMID 1628617]